A biochemical reaction

Equation
Cellohexaose + H2O <=> Cellopentaose + D-Glucose

Compounds
H2O (C00001, H2O)
D-Glucose (C00031, C6H12O6)
Cellohexaose (C06217, C36H62O31)
Cellopentaose (C06218, C30H52O26)

Substrate-product pairs
D-Glucose / Cellohexaose (RC00049)
Cellohexaose / Cellopentaose (RC00049)

Name of this reaction: 1,4-beta-D-glucan glucohydrolase
KEGG reaction R05142

Enzymes
glucan 1,4-beta-glucosidase (EC 3.2.1.74)

Comment
Same as: R06109
